Regulon: UxuR regulon
Species: Vibrio vulnificus CMCP6
Database: RegPrecise 3
Biological process: Glucuronate utilization
Effector: Glucuronate
Regulator family: GntR/Others
Regulator locus tag: VV21065
Regulog: UxuR - Vibrionales
Regulator type: Transcription factor
Regulation mode: repressor
Size: 10 genes in 3 operons
Method: comparative genomics reconstruction; positions are relative to the first gene's start codon

Regulated operons:
Operon uxuQ-uxuM-uxuB-uxaC-kdgK-eda-ygjV
  Sites: AAATTGATTGACCAAAAT at -203 (score 5.3); AAATTGGTTAACCAATCT at -169 (score 5.9); ACATTGGTAAACCAATTG at -54 (score 5.6)
  uxuQ (VV21067): predicted TRAP-type glucuronate transporter, small membrane subunit
  uxuM (VV21068): predicted TRAP-type glucuronate transporter, large membrane subunit
  uxuB (VV21069): D-mannonate oxidoreductase (EC 1.1.1.57)
  uxaC (VV21070): Uronate isomerase (EC 5.3.1.12)
  kdgK (VV21071): 2-dehydro-3-deoxygluconate kinase (EC 2.7.1.45)
  eda (VV21072): 2-dehydro-3-deoxyphosphogluconate aldolase (EC 4.1.2.14)
  ygjV (VV21073): Conserved hypothetical protein
Operon uxuP
  Sites: AGATTGGTTAACCAATTT at -216 (score 5.8); ATTTTGGTCAATCAATTT at -182 (score 5.1); ACATTGGACAACCAATCC at -78 (score 4.6)
  uxuP (VV21066): predicted TRAP-type glucuronate transporter, periplasmic subunit
Operon uxuR-uxuA
  Site: ATATAGGTTGACCAATTA at -50 (score 5.5)
  uxuR (VV21065): Uxu operon transcriptional regulator, GntR family
  uxuA (VV21064): Mannonate dehydratase (EC 4.2.1.8)
